Relations of Homo sapiens AP5M1 in Comparative Toxicogenomics Database, through Pathway Commons
Pathway Commons computed the links between genes from records about chemicals. Many just mean that two genes share a chemical or a treatment in the cited papers.

AP5M1 has its expression controlled by NOG [PMID 27188386].
AP5M1 is affected by 17beta-estradiol [PMID 21453500]; acrylamide [PMID 32763439]; atrazine [PMID 22378314]; belinostat [PMID 26272509]; benzo[a]pyrene diol epoxide I [PMID 20018196]; crocidolite asbestos [PMID 29279043, 29523930]; cyclosporin A [PMID 25562108]; dicrotophos [PMID 28302478]; dorsomorphin [PMID 27188386]; geldanamycin [PMID 26705709]; methyl methanesulfonate [PMID 23649840]; methylmercury chloride [PMID 28001369]; paracetamol [PMID 21420995]; progesterone [PMID 21453500]; quercetin [PMID 21632981]; quercetin 4'-O-beta-D-glucopyranoside [PMID 34116102]; temozolomide [PMID 31758290]; trichostatin A [PMID 24935251, 26272509]; valproic acid [PMID 23179753, 24383497, 25192806, 25979313, 26272509, 27188386 and 1 more].